NDC80 (NDC80 homolog, kinetochore complex component (S. cerevisiae))
Signalling relations curated in SPIKE. Organism: Homo sapiens.

- Upstream: E2F4 inhibits (-) NDC80 by transcription regulation. Generated from Curie catalysis cre1127 and reaction () [Calzone 2008, PMID 18319725]
- Upstream: NEK2 activates (+) NDC80 by phosphorylation [Kang 2009, PMID 19228686]
- Interacts with: WASHC3 (Y2H) [PMID 16189514]; KLHL12 (IP) [PMID 16189514, 16713569]; CALCOCO1 (IP) [PMID 16189514, 16713569]; CENPB (Y2H) [PMID 17145710]; TOM1L1 (IP) [PMID 16169070]; AMOTL2 (IP) [PMID 16189514]; ZW10 (Y2H) [PMID 17145710]; SKA1 [PMID 17093495]; USHBP1 (IP) [PMID 16189514, 16713569]; BLOC1S6 (IP) [PMID 16189514]; SPC25 (Y2H) [PMID 14699129, 17145710]; RB1 (IP) [PMID 16189514]; SPC24 (Y2H) [PMID 17145710]; NUF2 [PMID 15961401]; MAD1L1 (IP) [PMID 16713569]; ZWINT (Y2H) [PMID 17145710]; MAD2L1 (IP) [PMID 16189514]; CENPH (Y2H) [PMID 17145710]